microRNA: hsa-miR-4746-5p
Species: Mus musculus
Database: miRTarBase
Content: experimentally tested microRNA to target interactions; genes are those of the organism named

Weak evidence from HITS-CLIP聽, PMID 24038734 (1):
Atg9a
